Errfi1 (ERBB receptor feedback inhibitor 1)
Rattus norvegicus, PhosphoSitePlus regulatory sites

Protein type: Inhibitor; Tumor suppressor
UniProt: P05432

Modified sites with a known effect (1):
- S250 phosphorylation: RRLRRSHsGPAGSFN | function: protein stabilization; molecular association, regulation | protein binding: 14-3-3 theta (induced) | PMID 23432726
